BCAT2 (Homo sapiens): relations recorded in Comparative Toxicogenomics Database
This database curates links between chemicals and genes. Its gene-to-gene pairs are inferred by rule, often only because both genes are linked to the same chemical, so the cited papers may not show a direct effect.

BCAT2 has its expression controlled by PPARA [PMID 19710929]; TGFB1 [PMID 30165855].
BCAT2 is affected by 17beta-estradiol [PMID 20660070, 30165855]; 2,4-dibromophenyl 2,4,6-tribromophenyl ether [PMID 31675489]; 3,3',5,5'-tetrabromobisphenol A [PMID 31675489]; 4,4'-sulfonyldiphenol [PMID 34186270]; Arsenic Trioxide [PMID 25258189]; N-methyl-4-phenylpyridinium [PMID 24810058]; acrylamide [PMID 32763439]; all-trans-retinoic acid [PMID 23724009, 33167477]; atrazine [PMID 22378314]; benzo[a]pyrene [PMID 30157460, 32234424]; bisphenol A [PMID 34186270, 37567409]; bisphenol F [PMID 34186270]; cadmium dichloride [PMID 25596134]; carbamazepine [PMID 25979313]; cidofovir anhydrous [PMID 25596134]; cisplatin [PMID 25596134]; clodronic acid [PMID 25596134]; cobalt dichloride [PMID 19320972, 19376846]; cyclosporin A [PMID 20106945, 25596134]; decabromodiphenyl ether [PMID 31675489]; doxorubicin [PMID 19915844, 26873546, 29803840]; fenofibrate [PMID 25596134]; haloperidol [PMID 34122009]; ibuprofen [PMID 25596134]; isotretinoin [PMID 20436886].
BCAT2 is affected by ivermectin [PMID 32959892]; mifepristone [PMID 17584828]; pirinixic acid [PMID 19710929]; progesterone [PMID 20660070]; temozolomide [PMID 31758290]; thapsigargin [PMID 22378314]; thimerosal [PMID 27188386].